Cardiac ion channels blockade leads to Prolongation of Action Potential Duration
Key event relationship 3410, AOP-Wiki
Upstream event: Cardiac ion channels blockade
Downstream event: Prolongation of Action Potential Duration

Part of:
- Cardiac ion channels blockade  leading to  increased incidence of cardiovascular morbidity and mortality (AOP 519)